Published model iJS747: Alternate Carbon Metabolism
Organism: Geobacter sulfurreducens PCA
25 reactions and 31 genes.
The model file names no subsystems; reactions are grouped by the subsystem or pathway that their identifiers have in BiGG, VMH, KEGG or MetaCyc, so a group may be only a fragment of its pathway.

1. arabinose-5-phosphate isomerase (A5PISO), EC 5.3.1.13
   ru5p-D <-> ara5p  (cytoplasm)
   Genes: GSU1893

2. aldehyde dehydrogenase (acetaldehyde, NAD) (ALDD2x), EC 1.2.1.3, 1.2.1.5
   acald + h2o + nad -> ac + 2 h + nadh  (cytoplasm)
   Genes: GSU0818

3. Amylomaltase (maltotriose) (AMALT1), EC 2.4.1.25
   malt + malttr -> glc-D + maltttr  (cytoplasm)
   Genes: GSU1182

4. Amylomaltase (maltotetraose) (AMALT2), EC 2.4.1.25
   malt + maltttr -> glc-D + maltpt  (cytoplasm)
   Genes: GSU1182

5. Amylomaltase (maltopentaose) (AMALT3), EC 2.4.1.25
   malt + maltpt -> glc-D + malthx  (cytoplasm)
   Genes: GSU1182

6. Amylomaltase (maltohexaose) (AMALT4), EC 2.4.1.25
   malt + malthx -> glc-D + malthp  (cytoplasm)
   Genes: GSU1182

7. glycerol kinase (GLYK), EC 2.7.1.30
   atp + glyc -> adp + glyc3p + h  (cytoplasm)
   Genes: GSU2762

8. glycerol-3-phosphate dehydrogenase (NADP) (G3PD2), EC 1.1.1.94
   glyc3p + nadp <-> dhap + h + nadph  (cytoplasm)
   Genes: GSU0006

9. methylmalonyl-CoA epimerase (MME), EC 5.1.99.1
   mmcoa-R <-> mmcoa-S  (cytoplasm)
   Genes: GSU3303

10. methylmalonyl-CoA decarboxylase (MMCD), EC 4.1.1.41, 4.1.1.9
   h + mmcoa-S -> co2 + ppcoa  (cytoplasm)
   Genes: GSU3299

11. Phosphate acetyltransferase (PTA2), EC 2.3.1.222, 2.3.1.8
   pi + ppcoa -> coa + ppap  (cytoplasm)
   Genes: GSU2706

12. methylmalonyl-CoA mutase (MMM)
   mmcoa-R -> succoa  (cytoplasm)
   Genes: GSU1578 and GSU3302

13. 2-Oxobutanoate formate lyase (OBTFL), EC 2.3.1, 2.3.1.54
   2obut + coa -> for + ppcoa  (cytoplasm)
   Genes: GSU2102 and GSU2101

14. phenylacetate-CoA ligase (PACCOAL), EC 6.2.1.30
   atp + coa + pheac -> amp + phaccoa + ppi  (cytoplasm)
   Genes: GSU1729 or GSU1737 or GSU2051 or GSU1950 or GSU1955

15. phosphoglycolate phosphatase (PGLYCP), EC 3.1.3.18
   2pglyc + h2o -> glyclt + pi  (cytoplasm)
   Genes: GSU2192 or GSU2069

16. Glycolate oxidase (GLYCTO2)
   glyclt + ubq8 -> glx + ubq8h2  (cytoplasm)
   Genes: (GSU1624 and GSU1623) or (GSU3297 and GSU3296)

17. Glycolate oxidase (GLYCTO3)
   glyclt + mqn8 -> glx + mql8  (cytoplasm)
   Genes: (GSU1624 and GSU1623) or (GSU3297 and GSU3296)

18. Glycolate oxidase (GLYCTO4)
   2dmmq8 + glyclt -> 2dmmql8 + glx  (cytoplasm)
   Genes: (GSU1624 and GSU1623) or (GSU3297 and GSU3296)

19. phosphoglucomutase (PGMT), EC 5.4.2.2, 5.4.2.5, 5.4.2.8
   g1p <-> g6p  (cytoplasm)
   Genes: GSU3321 or GSU2013

20. alpha,alpha-trehalose-phosphate synthase (UDP-forming) (TRE6PS), EC 2.4.1.15
   g6p + udpg -> h + tre6p + udp  (cytoplasm)
   Genes: GSU2337

21. trehalose-phosphatase (TRE6PP), EC 3.1.3.12
   h2o + tre6p -> pi + tre  (cytoplasm)
   Genes: GSU2302 or GSU2336

22. phosphomannomutase (PMANM), EC 5.4.2.8
   man1p <-> man6p  (cytoplasm)
   Genes: GSU3321 or GSU2013

23. mannose-6-phosphate isomerase (MAN6PI), EC 5.3.1.8
   man6p <-> f6p  (cytoplasm)
   Genes: GSU2364

24. ribokinase (RBK), EC 2.7.1.15
   atp + rib-D -> adp + h + r5p  (cytoplasm)
   Genes: GSU0692

25. UDPglucose 4-epimerase (UDPG4E), EC 5.1.3.2
   udpg <-> udpgal  (cytoplasm)
   Genes: GSU2240

Genes: GSU1893, GSU0818, GSU1182, GSU0006, GSU1624, GSU1623, GSU3297, GSU3296, GSU2762, GSU2364, GSU3299, GSU3303, GSU1578, GSU3302, GSU2102, GSU2101, GSU1729, GSU1737, GSU2051, GSU1950, GSU1955, GSU2192, GSU2069, GSU3321, GSU2013, GSU2706, GSU0692, GSU2302, GSU2336, GSU2337, GSU2240